Pathway figure: WormPaths: Caenorhabditis elegans metabolic pathway annotation and visualization
Paper: WormPaths: Caenorhabditis elegans metabolic pathway annotation and visualization. Melissa D Walker, et al. Genetics. 2021 Sep;219(1):iyab089. PMC8864737, F1
Candidate Homo sapiens genes, from OCR of the figure and alias matching: SGSM3, ARID4B, BCR, IGKV3D-20

Caption: WormPaths annotation of C. elegans metabolic genes. (A) Cartoon outlining resources used to generate WormPaths. (B) Pipeline of gene to pathway/category annotations and map construction. (C) Example of pathway-centered WormPaths annotations. (D) Example of gene-centered WormPaths annotations. BCAA, branched-chain amino acids; SCFA, short chain fatty acids; SVG, scalable vector graphics.
